taxoid 7beta-hydroxylase
Rhea reaction RHEA:31975

Enzyme classification: EC 1.14.14.182, taxoid 7beta-hydroxylase
Equation: taxusin + reduced [NADPH--hemoprotein reductase] + O2 = 7beta-hydroxytaxusin + oxidized [NADPH--hemoprotein reductase] + H2O + H(+)
Left side:
- taxusin: CHEBI:63664; formula C28H40O8, charge 0; SMILES C=C1[C@@H](OC(C)=O)CC[C@]2(C)[C@@H]1C[C@@H]1C[C@H](OC(C)=O)C(C)=C([C@@H](OC(C)=O)[C@@H]2OC(C)=O)C1(C)C
- reduced [NADPH--hemoprotein reductase]: GENERIC:11964; reactive part FMNH2 (CHEBI:57618)
- O2 [dioxygen]: CHEBI:15379; formula O2, charge 0; SMILES O=O
Right side:
- 7beta-hydroxytaxusin [7β-hydroxytaxusin]: CHEBI:63665; formula C28H40O9, charge 0; SMILES C=C1[C@@H](OC(C)=O)C[C@H](O)[C@]2(C)[C@@H]1C[C@@H]1C[C@H](OC(C)=O)C(C)=C([C@@H](OC(C)=O)[C@@H]2OC(C)=O)C1(C)C
- oxidized [NADPH--hemoprotein reductase]: GENERIC:11965; reactive part FMN (CHEBI:58210)
- H2O [water]: CHEBI:15377; formula H2O, charge 0; SMILES O
- H(+) [hydron]: CHEBI:15378; formula H, charge 1; SMILES [H+]
Reaction SMILES (left to right): [H][C@]12C[C@]([H])(OC(C)=O)C(C)=C([C@@H](OC(C)=O)[C@H](OC(C)=O)[C@]3(C)CC[C@H](OC(C)=O)C(=C)[C@@]3([H])C1)C2(C)C.CC1=C(C)C=C2C(=C1)NC1=C(NC(=O)NC1=O)N2C[C@H](O)[C@H](O)[C@H](O)COP(=O)([O-])[O-].O=O>>[H][C@]12C[C@]([H])(OC(C)=O)C(C)=C([C@@H](OC(C)=O)[C@H](OC(C)=O)[C@]3(C)[C@@H](O)C[C@H](OC(C)=O)C(=C)[C@@]3([H])C1)C2(C)C.CC1=C(C)C=C2C(=C1)/N=C1/C(=O)[N-]C(=O)N=C1N2C[C@H](O)[C@H](O)[C@H](O)COP(=O)([O-])[O-].[H]O[H].[H+]
Status: approved, chemically balanced.
Gene Ontology function: GO:0036239 taxoid 7beta-hydroxylase activity
Cross-references: MetaCyc RXN-12885; KEGG R09868

Enzymes curated in Swiss-Prot (2 proteins, 2 organisms):
- Taxus chinensis (Chinese yew) (Taxus wallichiana var. chinensis): T7BOH, Taxane 7-beta-hydroxylase (Q6JLD0; physiological direction left-to-right; experimental; PMID:37897038, PMID:38271490)
- Taxus cuspidata (Japanese yew): T7BOH, Taxane 7-beta-hydroxylase (Q6JTJ0; physiological direction left-to-right; experimental; PMID:15157877)

Literature: PMID:15178487, PMID:15157877
